Signalling family: Lysophosphatidic acid
Organism: Homo sapiens
Source: Raredon 2019

Ligand -> receptor pairs (+ joins subunits):
1. LIPH -> LPAR1

Ligand-side genes: LIPH (Lipase member H)
Receptor genes: LPAR1 (Lysophosphatidic acid receptor 1)